MNXR199870: reaction in the MetaNetX namespace

Reaction: 3-aminosalicyl-[AntG acyl-carrier protein] = a 1,2-epoxyanthraniloyl-[AntG acyl-carrier protein]
Mass and charge balanced.

The same reaction in each source database:
- MetaCyc RXN-23197: a 1,2-epoxyanthraniloyl-[AntG acyl-carrier protein] => 3-aminosalicyl-[AntG acyl-carrier protein]
